MNXR185525: reaction in the MetaNetX namespace

Reaction: Poly-beta-D-Mannuronate (MNXM744367) [side 1] = Poly-beta-D-Mannuronate (MNXM744367) [side 2]
Mass and charge balanced. Transport between compartments.

The same reaction in each source database:
- ModelSEED rxn44085: Poly-beta-D-Mannuronate [inside] = Poly-beta-D-Mannuronate [outside]
